Pathway: betaine biosynthesis via choline pathway
Organism: Escherichia coli O7:K1 (strain IAI39 / ExPEC)

Class: Amine and polyamine biosynthesis

Regulator: HTH-type transcriptional regulator BetI, gene betI (ECIAI39_0373), UniProt B7NK49
  Function: Repressor involved in the biosynthesis of the osmoprotectant glycine betaine. It represses transcription of the choline transporter BetT and the genes of BetAB involved in the synthesis of glycine betaine (By similarity).

Sub-pathway: betaine from betaine aldehyde
Step 1 of 1: Betaine aldehyde dehydrogenase, gene betB (ECIAI39_0374), UniProt B7NK50, EC 1.2.1.8
  betaine aldehyde + NAD(+) + H2O => glycine betaine + NADH + 2 H(+) [RHEA:15305]
  Cofactors: K(+)
  Function: Involved in the biosynthesis of the osmoprotectant glycine betaine. Catalyzes the irreversible oxidation of betaine aldehyde to the corresponding acid.
  Evidence for the pathway: by sequence model
